chrna1 (ZFIN:ZDB-GENE-980526-137)
Organism: Danio rerio
Type: Gene Ontology causal activity model

Annotated activities:
- chrna1 acts causally upstream of or within skeletal muscle fiber development [mutant phenotype: PMID 16249237]
- chrna1 acts causally upstream of or within regulation of axon extension [mutant phenotype: PMID 15128655]
- chrna1 acts causally upstream of or within synaptic transmission, cholinergic [direct assay: PMID 21844221]
- chrna1 acts causally upstream of or within membrane repolarization [mutant phenotype: PMID 23045675]
- chrna1 acts causally upstream of or within chondrocyte intercalation involved in growth plate cartilage morphogenesis [mutant phenotype: PMID 22884393]
- chrna1 acts causally upstream of or within skeletal system morphogenesis [mutant phenotype: PMID 22884393]
- chrna1 acts causally upstream of or within receptor clustering [mutant phenotype: PMID 8293888]
- chrna1 acts causally upstream of or within motor neuron axon guidance [mutant phenotype: PMID 15128655]
- chrna1 acts causally upstream of or within neuromuscular synaptic transmission [direct assay: PMID 15128655]
- chrna1 has monoatomic cation channel activity [direct assay: PMID 15128655]
Other statements:
- chrna1 (contributes to acetylcholine binding) [mutant phenotype: PMID 22674269]
- chrna1 (contributes to acetylcholine receptor activity) [direct assay: PMID 22580045]
- chrna1 (part of acetylcholine-gated channel complex) [mutant phenotype: PMID 22674269]